(Gal)2 (GlcNAc)4 (Man)3 (Neu5Ac)2
KEGG glycan G03899

## Properties
* Mass: 2224
* Composition: (Gal)2 (GlcNAc)4 (Man)3 (Neu5Ac)2

## Cross-references
* CCSD
* GlyTouCan: G56082OV
* JCGGDB: JCGG-STR010539
